Compound: Dithranol
KEGG compound C06831
Also called: Anthralin

## Properties
- Formula: C14H10O3
- Exact mass: 226.0630
- Mol weight: 226.23

## Comment
- Same as: D00233

## Cross-references
- CAS: 1143-38-0
- PubChem: 9049
- NIKKAJI: J5.223J
